Pathway figure: Small System—High-Resolution Study of Metabolic Adaptation in the Central Metabolic Pathway to Temperate Climates in Drosophila melanogaster
Paper: A Small System—High-Resolution Study of Metabolic Adaptation in the Central Metabolic Pathway to Temperate Climates in Drosophila melanogaster. Erik Lavington, et al. Mol Biol Evol. 2014 Aug;31(8):2032-2041. PMC4104311, F ig . 2
Text mining of the figure suggests these Homo sapiens genes: TREH, G6PD, PGLS, PGD, HEXA, GOT1, MDH1, SEA, PC, MDH2, GOT2, SDHD

Caption: The central metabolic pathway and its immediate branches. The color reflects the direction of expression change with increasing latitude (green increasing, red decreasing). Thick arrows are genes with both significant clines and significant expression effects. They possess high PCA1 loadings. Thin colored lines have significant expression effects but no significant clines. Dotted lines have nonsignificant expression effects but may or may not have significant clines. The latter two groups are simply suggestive of change and direction. Black solid lines (ATPCL) are not available. The red and yellow dots represent NADH and NAD cofactors, respectively, and the large red dotted line is the cytoplasmic-mitochondrial boundary. The metabolities with highest connectivity are boxed. The results for Men, Gpt, and Pfrx are not included to prevent undue complexity.
